Unassigned in an organism that the file does not name
Subsystem of OptFlux repository model iCA1273, a genome-scale metabolic model of an organism that the file does not name. It holds 25 reactions and 32 genes.

reaction | equation | compartment | EC | gene rule | PMID
aconitate isomerase spontaneous | trans Aconitate <-> cis Aconitate | cytosol | 5.3.3.7 | none (spontaneous) | -
Trans aconitate methyltransferase | trans Aconitate + S Adenosyl L methionine -> E 3 carboxy 2 pentenedioate 6 methyl ester + S Adenosyl L homocysteine | cytosol | 2.1.1.144 | ECW_m1648 | -
apolipoprotein N acyltransferase phosphatidylethanolamine periplasm | applipoprotein + phosphatidylethanolamine dihexadecanoyl n C16 0 -> 2 Acyl sn glycero 3 phosphoethanolamine n C16 0 + lipoprotein | periplasm | - | ECW_m0712 and ECW_m1844 | -
apolipoprotein N acyltransferase phosphatidylglycerol periplasm | applipoprotein + Phosphatidylglycerol dihexadecanoyl n C16 0 -> 2 Acyl sn glycero 3 phosphoglycerol n C16 0 + lipoprotein | periplasm | - | ECW_m0712 and ECW_m1844 | -
ATP NGAM requirement | ATP + H2O -> ADP + H+ + Phosphate | cytosol | 3.6.1.15, 3.6.1.3, 3.6.1.5 | - | -
betaine aldehyde dehydrogenase | Betaine aldehyde + H2O + NAD+ -> Glycine betaine + 2 H+ + Nicotinamide adenine dinucleotide reduced | cytosol | 1.2.1.8 | ECW_m0386 | -
betaine aldehyde dehydrogenase | Betaine aldehyde + H2O + NADP+ -> Glycine betaine + 2 H+ + Nicotinamide adenine dinucleotide phosphate reduced | cytosol | 1.2.1.8 | ECW_m0386 | -
catalase | 2 H2O + O2 -> 2 Hydrogen peroxide | cytosol | 1.11.1.21, 1.11.1.6 | ECW_m1901 or ECW_m4299 | - Closed in the default model.
Carbamate kinase | ATP + CO2 + Ammonium <-> ADP + Carbamoyl phosphate + 2 H+ | cytosol | 2.7.2.2 | ECW_m0592 or ECW_m0397 or ECW_m3127 | -
Cyanide sulfurtransferase | Hydrogen cyanide CHN + Thiosulfate -> H+ + Sulfite + Thiocyanate CNS | cytosol | 2.8.1.1 | ECW_m3682 | -
DsbA protein reoxidation reaction aerobic | periplasmic protein disulfide isomerase I reduced [periplasm] + Ubiquinone 8 [cytosol] -> periplasmic protein disulfide isomerase I oxidized [periplasm] + Ubiquinol 8 [cytosol] | several | - | ECW_m4160 and ECW_m1270 | -
DsbA protein reoxidation reaction anaerobic | periplasmic protein disulfide isomerase I reduced [periplasm] + Menaquinone 8 [cytosol] -> periplasmic protein disulfide isomerase I oxidized [periplasm] + Menaquinol 8 [cytosol] | several | - | ECW_m4160 and ECW_m1270 | -
DsbCglutathione thiotransferase | protein disulfide isomerase II oxidized + 2 Reduced glutathione -> protein disulfide isomerase II reduced + Oxidized glutathione | periplasm | - | ECW_m3146 | -
DsbD reductase | fused thiol disulfide interchange protein oxidized + Reduced thioredoxin -> fused thiol disulfide interchange protein reduced + Oxidized thioredoxin | cytosol | - | (ECW_m4497 and ECW_m4079) or (ECW_m4497 and ECW_m2811) | -
DsbGglutathione thiotransferase | periplasmic disulfide isomerase/thiol disulphide oxidase oxidized + 2 Reduced glutathione -> periplasmic disulfide isomerase/thiol disulphide oxidase reduced + Oxidized glutathione | periplasm | - | ECW_m0660 | -
flavodoxin reductase NADPH | flavodoxin oxidized + H+ + Nicotinamide adenine dinucleotide phosphate reduced -> flavodoxin reduced + NADP+ | cytosol | 1.19.1.1, 1.19.1. | (ECW_m0737 and ECW_m4276) or (ECW_m3148 and ECW_m4276) | -
glutaredoxin reductase | glutaredoxin oxidized + 2 Reduced glutathione -> glutaredoxin reduced + Oxidized glutathione | cytosol | 1.8.4.2 | ECW_m3889 or ECW_m0957 or ECW_m1821 or ECW_m1171 | -
HCO3 equilibration reaction | CO2 + H2O <-> H+ + Bicarbonate | cytosol | 4.2.1.1 | ECW_m0417 or ECW_m0123 | -
oxamate transcarbamoylase | Oxalureate + Phosphate -> Carbamoyl phosphate + Oxamate | cytosol | 2.1.3.5 | - | -
Phosphonate hydrogenase periplasm | H2O + Phosphonate -> H2 + Phosphate | periplasm | - | ECW_m0453 | -
Selenophosphate synthase | ATP + H2O + Selenide HSe -> AMP + Phosphate + Selenophosphate | cytosol | 2.7.9.3 | ECW_m1933 | -
superoxide dismutase | Hydrogen peroxide + O2 -> 2 H+ + 2 Superoxide anion | cytosol | 1.15.1.1 | ECW_m4217 or ECW_m1823 | - Closed in the default model.
superoxide dismutase | Hydrogen peroxide + O2 -> 2 H+ + 2 Superoxide anion | periplasm | 1.15.1.1 | ECW_m1814 | - Closed in the default model.
hydrogen peroxide reductase thioredoxin | Hydrogen peroxide + Reduced thioredoxin -> 2 H2O + Oxidized thioredoxin | cytosol | 1.11.1.15, 1.11.1.16 | (ECW_m2703 and ECW_m2811) or (ECW_m2703 and ECW_m4079) | -
uricase | 2 H2O + O2 + Urate -> Allantoin + CO2 + Hydrogen peroxide | cytosol | 1.7.3.3 | - | -

Genes: ECW_m1648, ECW_m0712, ECW_m1844, ECW_m0386, ECW_m1901, ECW_m4299, ECW_m0592, ECW_m0397, ECW_m3127, ECW_m3682, ECW_m4160, ECW_m1270, ECW_m3146, ECW_m4497, ECW_m4079, ECW_m2811, ECW_m0660, ECW_m0737, ECW_m4276, ECW_m3148, ECW_m3889, ECW_m0957, ECW_m1821, ECW_m1171, ECW_m0417, ECW_m0123, ECW_m0453, ECW_m1933, ECW_m4217, ECW_m1823, ECW_m1814, ECW_m2703